Regulator: RBM39 (RNA binding motif protein 39)
Species: Homo sapiens
Database: CollecTRI2
Regulator class: candidate transcription cofactor
Content: signed links from curated resources and from text mining of abstracts (ExTRI2); counts in brackets are statements of an increase or a decrease

Activated targets (4):
- DGAT1 (diacylglycerol O-acyltransferase 1): ExTRI2; PMID 35764091
- RB1 (RB transcriptional corepressor 1): ExTRI2; PMID 27018250
- SETD5 (SET domain containing 5): ExTRI2; PMID 32653835
- SIN3B (SIN3 transcription regulator family member B): ExTRI2; PMID 27324164

Repressed targets (2):
- CDKN2A (cyclin dependent kinase inhibitor 2A): ExTRI2; PMID 24876127
- ITGA2 (integrin subunit alpha 2): ExTRI2; PMID 34006252

Targets with no sign in the literature, given a positive sign by the database's default rules (4):
- COASY (Coenzyme A synthase): ExTRI2; PMID 36477312
- KRAS (KRas proto-oncogene, GTPase): ExTRI2; PMID 34257283
- SF3B1 (splicing factor 3b subunit 1): ExTRI2; PMID 31271494
- VEGFA (vascular endothelial growth factor A): ExTRI2; PMID 22009261, 15694343, 24795046
